Reaction: L-gamma-Glutamyl glyoxylic acid hydrazone <-> L-Glutamate + 1,4,5,6-Tetrahydro-6-pyridazinone-3-carboxylic acid (SABIO-RK)

Rattus norvegicus: glutamine---pyruvate transaminase (EC 2.6.1.15). Source: Activity of liver glutamine transaminase toward L-gamma-glutamyl hydrazones of alpha-keto acids (PMID 4762917).
  - L-gamma-Glutamyl glyoxylic acid hydrazone => L-Glutamate + 1,4,5,6-Tetrahydro-6-pyridazinone-3-carboxylic acid; tissue liver; rate law Michaelis-Menten; pH 8.4, 37 °C; Vmax 0.0002083 mol s^-1 g^-1, Km(L-gamma-Glutamyl glyoxylic acid hydrazone) 0.023 M